JUNB (jun B proto-oncogene)
Signalling relations curated in SPIKE. Organism: Homo sapiens.

Member of: JUN (family)
Upstream: TCF activates (+) JUNB by transcription regulation [Buchwalter 2004, PMID 14693367]
Upstream: STAT3 activates (+) JUNB by transcription regulation [Narimatsu 2001, PMID 11533249]
Downstream: JUNB inhibits (-) BCL2 by transcription regulation [Passegue 2001, PMID 11163237]
Downstream: JUNB activates (+) EGFR by transcription regulation [Zenz 2003, PMID 12791272]
Downstream: JUNB inhibits (-) BCL2L1 by transcription regulation [Passegue 2001, PMID 11163237]
Interacts with: FOSB [PMID 10933390]; ATF3 (IP) [PMID 16189514]; ATF2 [PMID 16511568]; FOS (IP) [PMID 16189514, 16511568, 18048365]; JUNB [PMID 16511568]; JUNB [PMID 16511568]; FOSL1 (IP) [PMID 16189514]; BRCA1 (IP) [PMID 16713569]; SMAD3 (IP) [PMID 10220381, 16189514]; SMAD4 (IP) [PMID 10220381, 15231748, 16189514]; MAFG (IP) [PMID 16189514]; BATF (IP) [PMID 16189514]; NFE2L1 (IP) [PMID 16189514]; FOSL2 (IP) [PMID 16189514]